hsa-miR-6819-5p
Mus musculus, miRTarBase

Content: experimentally tested microRNA to target interactions; genes are those of the organism named

Weak evidence from HITS-CLIP聽, PMID 24038734 (1):
Plcg2
